Cyrib mouse PMID:39158947
Organism: Mus musculus
Type: Gene Ontology causal activity model

Activities:
1. activity of Cyrib [mutant phenotype: PMID 39158947]
   is causally upstream of or within T cell receptor signaling pathway [mutant phenotype: PMID 39158947]
2. activity of Cyrib [mutant phenotype: PMID 39158947]
   is causally upstream of or within T cell apoptotic process [mutant phenotype: PMID 39158947]
3. activity of Cyrib [mutant phenotype: PMID 39158947]
   is causally upstream of or within T cell differentiation [mutant phenotype: PMID 39158947]

Gene products: Cyrib